Insulin signal transduction system in individuals with normal glucose tolerance (see text for a detailed discussion)
Insulin Resistance and Atherosclerosis: Implications for Insulin-Sensitizing Agents. Antonino Di Pino, et al. Endocr Rev. 2019 Dec;40(6):1447-1467. PMC7445419, F1

(a) Insulin signal transduction system in individuals with normal glucose tolerance (see text for a detailed discussion). NOS, nitric oxide synthase. (b) In individuals with T2DM, insulin signaling is impaired at the level of IRS-1, leading to decreased glucose transport/phosphorylation/metabolism and impaired nitric oxide synthase activation/endothelial dysfunction. At the same time, insulin signaling through the MAPK pathway remains normally sensitive to insulin. The compensatory hyperinsulinemia (due to insulin resistance in the IRS-1/PI3K pathway) results in excessive stimulation of the MAPK pathway, which is involved in inflammation, vascular smooth muscle cell proliferation, and atherogenesis (see text for a more detailed discussion). SHC, Src homology collagen. [DeFronzo RA: From the triumvirate to the ominous octet: a new paradigm for the treatment of type 2 diabetes mellitus. Diabetes 58:773–795, 2009. American Diabetes Association, Diabetes, 2009. Copyright and all rights reserved. Material from this publication has been used with the permission of the American Diabetes Association.]
